ZNF608 (zinc finger protein 608)
Signalling relations curated in SPIKE. Organism: Homo sapiens.

Upstream: ATM regulates (effect not stated) ZNF608 by phosphorylation [Matsuoka 2007, PMID 17525332]
Interacts with: C1QBP (IP) [PMID 16713569]